DFFB: innate immunity interactions
Curated in InnateDB. Organism: Homo sapiens.

- APP physically associates with DFFB (physical association). protein array, PMID 21832049